Type: protein
Organism: Homo sapiens

Curated causal relations that act on it:
- IL18 (Interleukin-18) up-regulates [this protein] by binding.
  Evidence (PMID 9792649; Homo sapiens): Acpl was required for il-18 responsiveness in terms of nf?B Induction and jnk activation

Regulated entity: IL18R1
Identifier: Q13478
Protein name: Interleukin-18 receptor 1